Scgb1a1 (MGI:MGI:98919)
GO-CAM causal activity model. Organism: Mus musculus.

Annotated activities:
- Scgb1a1 acts causally upstream of or within regulation of mRNA stability (occurs in T cell; input Gata3) [PMID 15356574]
- Scgb1a1 acts causally upstream of or within negative regulation of interleukin-13 production [PMID 15356574]
- Scgb1a1 acts causally upstream of or within negative regulation of interleukin-4 production [PMID 15356574]
- Scgb1a1 acts causally upstream of or within negative regulation of transcription by RNA polymerase II (occurs in T cell; input Il13) [PMID 15356574]
- Scgb1a1 acts causally upstream of or within negative regulation of transcription by RNA polymerase II (occurs in T cell; input Il5) [PMID 15356574]
- Scgb1a1 acts causally upstream of or within negative regulation of T cell proliferation [PMID 15356574]
- Scgb1a1 acts causally upstream of or within negative regulation of transcription by RNA polymerase II (occurs in T cell; input Gata3) [PMID 15356574]
- Scgb1a1 acts causally upstream of or within negative regulation of transcription by RNA polymerase II (occurs in T cell; input Il4) [PMID 15356574]
- Scgb1a1 acts causally upstream of or within regulation of inflammatory response [PMID 15356574]
- Scgb1a1 acts causally upstream of or within negative regulation of interleukin-5 production [PMID 15356574]
- Scgb1a1 acts causally upstream of or within negative regulation of type II interferon production [PMID 15356574]
- Scgb1a1 acts causally upstream of or within negative regulation of transcription by RNA polymerase II (occurs in lung; occurs in epithelial cell; input Gata3) [PMID 15356574]
Other statements:
- Scgb1a1 (located in cytoplasm (part of epithelial cell; part of bronchiole epithelium)) [PMID 8813084]
- Scgb1a1 (located in cytoplasm (part of epithelial cell; part of left lung epithelium)) [PMID 8813084]
- Scgb1a1 (located in cytoplasm (part of epithelial cell; part of right lung epithelium)) [PMID 8813084]
- Scgb1a1 (located in intracellular anatomical structure (part of left lung epithelium)) [PMID 11724907]